Caption: Biosynthetic pathway of betalains 11 and 12.
Paper: Synthesis and Antioxidative Properties of 1,2,3,4-Tetrahydropyridine Derivatives with Different Substituents in 4-Position. Daniele Aiello, et al. Molecules. 2022 Nov;27(21):7423. PMC9658173, F2
Pathway figure: Synthesis and Antioxidative Properties of 1,2,3,4-Tetrahydropyridine Derivatives with Different Substituents in 4-Position
